The 10 TMS Putative Permease (10PP) Family (TC 9.B.211)
=======================================================

Transporter Classification Database family. Class 9: Incompletely Characterized Transport Systems; subclass 9.B: Putative transport proteins. 3 transport systems.

9.B.211.1.1  The DUF979 protein of unknown function with 318 aas and 10 TMSs
Example: UP of Burkholderia pseudomallei
Protein: B1HGV3 - Putative membrane protein - Burkholderia pseudomallei S13 - 10 TMS

9.B.211.1.2  Uncharacterized DUF979 protein of 317 aas and 10 TMSs.
Example: UP of Coprococcus comes
Protein: C0B844 - Uncharacterized protein - Coprococcus comes ATCC 27758 - 9 TMS

9.B.211.1.3  Uncharacterized protein fragment of 192 aas and 5 TMSs; shows similarity to both 9.B.211 and 2.A.7.
Example: UP of Patulibacter medicamentivorans
Protein: H0E5G9 - Uncharacterized protein - Patulibacter medicamentivorans - 5 TMS